Fatty acyl-CoA biosynthesis

Organism: Homo sapiens
Source: Reactome R-HSA-75105; GO: fatty-acyl-CoA biosynthetic process (GO:0046949)

Parent pathway: Fatty acid metabolism
Sub-pathways:
- Synthesis of very long-chain fatty acyl-CoAs

Fatty acyl-CoA biosynthesis involves following steps:
-Palmitate synthesis catalyzed by Acetyl-CoA carboxylase and Fatty acid synthase
-Conversion of palmitic acid to long chain fatty acids and
-Conversion of long chain fatty acids to fatty acyl-CoA by acyl-CoA synthases.
Evidence (PubMed): 25360565

Steps, following the curated links (steps without a link are placed after those that make their inputs):

Reaction 1: ACLY tetramer transforms CIT to Ac-CoA
While fatty acid synthesis from acetyl CoA (Ac-CoA) proceeds in the cytosol, most Ac-CoA in the cell is generated within the mitochondria by oxidative decarboxylation of the pyruvate derived from glycolysis, as well as from several reactions of amino acid catabolism. Mitochondrial Ac-CoA is transported to the cytosol as citrate (CIT) to participate in fatty acid biosynthesis (for a review, see, e.g., Arnold & Finley, 2023). Cytosolic ATP-citrate synthase (ACLY), in tetrameric form, catalyzes the transformation of CIT to Ac-CoA and plays an essential role in lipogenesis, adipogenesis, and differentiation of 3T3-L1 preadipocyte cells (Elshourbagy et al. 1992, Sun et al., 2011; Lin et al. 2013). Cytosolic MORC family CW-type zinc finger protein 2 (MORC2) positively regulates the activity of ACLY. Thus, it could mediate lipogenesis, adipogenic differentiation, and lipid homeostasis (Sanchez-Solana et al. 2014). High glucose leads to overexpression and nuclear localization of ACLY, subsequently increasing histone acetylation (reviewed by Bradshaw, 2021). SLC25A1 citrate export and acetyl-CoA production by ACLY are sometimes called the citrate-malate shuttle (for a review, see Guo et al., 2023).
Inputs: CoA-SH + Citrate + ATP
Outputs: Ac-CoA + OA + ADP + Pi
Takes place in: cytosol
Enzyme or catalyst: ACLY tetramer, ATP citrate synthase activity (EC 2.3.3.8)
Activated by: MORC2
Where:
  CoA-SH = coenzyme A(4-)
  Ac-CoA = acetyl-CoA(4-)
  OA = oxaloacetate(2-)
  ACLY tetramer = complex of 4 ACLY
Evidence (PubMed): 36581208, 23932781, 24286864, 22102020, 1371749, 37051670, 33917812
Follows, from another pathway: SLC25A1 exchanges CIT and MAL (in Organic anion transport by SLC5/17/25 transporters); Transcriptional activation of Citrate lyase monomer gene by ChREBP:MLX (in ChREBP activates metabolic gene expression)
Leads to: step 2
Leads on, in another pathway, to: Formation of Malonyl-CoA from Acetyl-CoA (in Carnitine shuttle); Btn-ACACB:2Mn2+ polymer carboxylates Ac-CoA to form Mal-CoA (in Carnitine shuttle); 2 acetyl-CoA => acetoacetyl-CoA + CoA (in Lanosterol biosynthesis)

Reaction 2: Formation of Malonyl-CoA from Acetyl-CoA (liver)
Cytosolic acetyl-CoA carboxylase 1 (ACACA) catalyzes the reaction of bicarbonate, ATP, and acetyl-CoA to form malonyl-CoA, ADP, and orthophosphate. The reaction is positively regulated by citrate. The human ACACA cDNA has been cloned (Abu-Elheiga et al. 1995) and the biochemical properties of the human enzyme have recently been described (Cheng et al. 2007; Locke et al. 2008). Four ACACA isoforms generated by alternative splicing have been identified as mRNAs - the protein product of the first has been characterized experimentally. ACACA uses biotin (Btn) and two Mn2+ ions per subunit as cofactors and its activity is increased by polymerization (Kim et al. 2010, Ingaramo & Beckett 2012). Cytosolic ACACA is thought to maintain regulation of fatty acid synthesis in all tissues but especially lipogenic tissues such as adipose tissue and lactating mammary glands.
Mid1-interacting protein 1 (MID1IP1, aka MIG12, SPOT14R, S14R) plays a role in the regulation of lipogenesis in the liver. It is rapidly upregulated by processes that induce lipogenesis (enhanced glucose metabolism, thyroid hormone administration) (Tsatsos et al. 2008). MID1IP1 forms a heterodimer with thyroid hormone-inducible hepatic protein (THRSP, aka SPOT14, S14), proposed to play the same role in lipogenesis as MID1IP1 (Aipoalani et al. 2010). This complex can polymerizes in fatty acid (FA) synthesis. Polymerization enhances ACACA and ACACB enzyme activities (Kim et al. 2010).
Inputs: Ac-CoA + HCO3- + ATP
Outputs: Mal-CoA + ADP + Pi + H+
Takes place in: cytosol
Enzyme or catalyst: Btn-ACACA, acetyl-CoA carboxylase activity (EC 6.4.1.2)
Activated by: Citrate
Where:
  HCO3- = hydrogencarbonate
  Mal-CoA = malonyl-CoA(5-)
  Btn-ACACA: with N6-biotinyl-L-lysine at 786
Evidence (PubMed): 16854592, 18455495, 7732023
Follows, from another pathway: Transcriptional activation of ACACA by ChREBP:MLX (in ChREBP activates metabolic gene expression)
Leads to: step 6

Reaction 3: SLC27A2 ligates CoA to bempedoic acid to form ETC-1002-CoA
Bempedoic acid (ETC-1002) is first-in-class ATP-citrate lyase (ACLY) inhibitor used once a day for reducing LDL cholesterol levels in statin-refractory patients. ETC-1002 itself is a prodrug, which is converted to the active metabolite ETC-1002–CoA by endogenous liver acyl-CoA synthetase (SLC27A2, ACSVL1) activity (Pinkosky et al. 2016).
Inputs: CoA-SH + bempedoic acid + ATP
Outputs: AMP + ETC-1002-CoA + PPi
Takes place in: cytosol
Enzyme or catalyst: SLC27A2 [endoplasmic reticulum membrane], long-chain fatty acid-CoA ligase activity (EC 6.2.1.3)
Where:
  bempedoic acid = bempedoic acid [Guide to Pharmacology:8321]
  ETC-1002-CoA = bempedoic acid [Guide to Pharmacology:8321]
Evidence (PubMed): 27892461
Leads to: step 4

Reaction 4: ACLY tetramer binds ETC-1002-CoA
Cytosolic ATP-citrate synthase (ACLY) is an important enzyme with significant effects on fatty acid and cholesterol metabolism. It is highly expressed in lipogenic tissues such as the liver and white adipose tissue and links energy metabolism from carbohydrates to the production of fatty acids through catalyzing acetyl CoA synthesis, the fundamental substrate for the biosynthesis of both fatty acids and cholesterol. Elevated LDL-C levels are a well-established risk factor for atherosclerotic cardiovascular disease (ACSVD) and hypercholesterolemia. Its crucial role in lipid biosynthesis makes ACLY a potential target for lipid-lowering intervention.
Bempedoic acid (ETC-1002) is first-in-class adenosine triphosphate-citrate lyase (ACLY) inhibitor used once a day for reducing LDL cholesterol levels in statin-refractory patients. ETC-1002 itself is a prodrug, which is converted to an active metabolite (ETC-1002–CoA) by endogenous liver acyl-CoA synthetase activity (Pinkosky et al. 2016), which then inhibits ACLY (Pinkosky et al. 2013, 2016).
By inhibiting cholesterol synthesis in the liver, ETC-1002 induces upregulation of the LDL receptor and stimulates the uptake of LDL particles by the liver, which contributes to reductions of LDL-C levels in the blood. Also, because the prodrug is converted to the active drug specifically in the liver, this may avoid potential adverse muscle effects as seen with cholesterol inhibition by statins in muscle (Susekov et al. 2021).
Inputs: ACLY tetramer + ETC-1002-CoA
Outputs: ACLY tetramer:ETC-1002-CoA
Takes place in: cytosol
Where:
  ACLY tetramer:ETC-1002-CoA = complex of ACLY tetramer, ETC-1002-CoA
Evidence (PubMed): 27892461, 23118444

Reaction 5: Formation of fatty acid synthase (FAS) dimer
Association of cytosolic FAS into multimers is linked to increased catalytic activity (Locke et al. 2008).
Inputs: 2 FASN {O-phosphopantetheine-L-serine at 2156}
Outputs: FAS dimer
Takes place in: cytosol
Enzyme or catalyst: FASN {O-phosphopantetheine-L-serine at 2156}, fatty acid synthase activity (EC 2.3.1.85)
Where:
  FAS dimer = complex of 2 FASN {O-phosphopantetheine-L-serine at 2156}
Evidence (PubMed): 18455495
Follows, from another pathway: Transcriptional activation of FASN monomer gene by ChREBP:MLX (in ChREBP activates metabolic gene expression)
Leads to: step 6
Leads on, in another pathway, to: NS3 binds FASN dimer (in Dengue Virus-Host Interactions)

Reaction 6: Conversion of malonyl-CoA and acetyl-CoA to palmitate
Cytosolic fatty acid synthase (FAS) complex catalyzes the reaction of acetyl-CoA with 7 malonyl-CoA and 14 NADHP + 14 H+ to form a molecule of palmitate and 7 CO2, 14 NADP+, 8 CoASH, and 6 H2O. The process proceeds via the successive condensations of malonyl groups onto the growing acyl chain,each followed by loss of CO2 and three steps of reduction (Jayakumar et al. 1995; Smith et al. 2003).
Inputs: Ac-CoA + 7 Mal-CoA + 14 NADPH + 14 H+
Outputs: 8 CoA-SH + 7 CO2 + PALM + 6 H2O + 14 NADP+
Takes place in: cytosol
Enzyme or catalyst: FAS dimer, fatty acid synthase activity (EC 2.3.1.85)
Where:
  PALM = hexadecanoate
Evidence (PubMed): 7567999, 12689621

Reaction 7: SCD5 desaturates ST-CoA to OLE-CoA
Stearoyl-CoA desaturase 5 (SCD5, also known as acyl-CoA desaturase 4), located on the ER membrane, utilises O2 and electrons from reduced ferrocytochrome b5 (Fe(2+)Cb5) to catalyse the insertion of a double bond into a range of fatty acyl-CoA substrates. SCD5 is most abundant in brain and pancreas. The reaction annotated here shows stearoyl-CoA (ST-CoA) desaturation to oleoyl-CoA (OLE-CoA). Studies of tagged recombinant enzyme overexpressed in transiently transfected cells suggest that the enzyme forms dimers and higher oligomers (Wang et al. 2005; Zhang et al. 2005).
Inputs: 2 Fe(2+)Cb5 + O2 + 2 H+ + ST-CoA
Outputs: 2 Fe(3+)Cb5 + 2 H2O + OLE-CoA
Takes place in: cytosol
Enzyme or catalyst: SCD5 dimer [endoplasmic reticulum membrane], stearoyl-CoA 9-desaturase activity (EC 1.14.19.1)
Where:
  Fe(2+)Cb5 = ferrocytochrome b5
  ST-CoA = stearoyl-CoA(4-)
  Fe(3+)Cb5 = ferricytochrome b5
  OLE-CoA = oleoyl-CoA(4-)
  SCD5 dimer = complex of 2 SCD5
Evidence (PubMed): 15907797, 15610069
Follows, from another pathway: TECR,TECRL dehydrogenate TOD-CoA to ST-CoA (in Synthesis of very long-chain fatty acyl-CoAs)

Reaction 8: SCD desaturates ST-CoA to OLE-CoA
Acyl-CoA desaturase (SCD), located on the ER membrane, is the terminal enzyme of the liver microsomal stearyl-CoA desaturase system and is the rate-limiting enzyme in the cellular synthesis of monounsaturated fatty acids (MUFAs) from saturated fatty acids. SCD utilises O2 and electrons from reduced ferrocytochrome b5 (Fe(2+)Cb5) to catalyse the insertion of a double bond into a range of fatty acyl-CoA substrates. This example shows stearoyl-CoA (ST-CoA) desaturation to oleoyl-CoA (OLE-CoA) (Li et al. 1994, Zhang et al. 1999). Studies of tagged recombinant enzyme overexpressed in transiently transfected cells suggest that the enzyme forms dimers and higher oligomers (Zhang et al. 2005).
Inputs: 2 Fe(2+)Cb5 + O2 + 2 H+ + ST-CoA
Outputs: 2 Fe(3+)Cb5 + 2 H2O + OLE-CoA
Takes place in: cytosol
Enzyme or catalyst: SCD dimer [endoplasmic reticulum membrane], stearoyl-CoA 9-desaturase activity (EC 1.14.19.1)
Where:
  SCD dimer = complex of 2 SCD
Evidence (PubMed): 7909540, 10229681, 15610069
Follows, from another pathway: TECR,TECRL dehydrogenate TOD-CoA to ST-CoA (in Synthesis of very long-chain fatty acyl-CoAs)

Reaction 9: decanoyl-(ACP) + H2O => decanoate + H(+) + holo-(ACP)
OLAH, a monomeric cytosolic thiolase, catalyzes the hydrolysis of FASN (fatty acid synthase) charged with decanoyl fatty acyl moieties to yield FASN and decanoate (DECA). OLAH expression is confined to the lactating mammary gland, and its catalytic activity enables the early termination of a portion of fatty acid biosynthesis to produce the medium chain-length fatty acids (annotated here as DECA) found in milk (Insull & Ahrens 1959; Breckenridge et al. 1969). OLAH is known only as an open reading frame identified in the human genome and as an mRNA observed in gene expression screening studies. Its biological properties are inferred from those of its well-studied rat ortholog (Libertini & Smith 1978; Mikkelsen et al. 1987).
Inputs: 2 H2O + decanoyl-FASN dimer
Outputs: FAS dimer + 2 DECA + 2 H+
Takes place in: cytosol
Enzyme or catalyst: OLAH, fatty acyl-[ACP] hydrolase activity (EC 3.1.2.14, 3.1.2.21)
Where:
  decanoyl-FASN dimer = complex of 2 decanoyl-FASN
  decanoyl-FASN: with O-phosphopantetheine-L-serine at 2156
  DECA = decanoate
Evidence (PubMed): 3805044, 5810867, 627544, 13651131

Reaction 10: RPP14 (HTD2) dehydrates 3HA-CoA to t2E-CoA
Polycistronic transcripts, where a single mRNA can encode several different polypeptide chains, are common in prokaryotes. In humans, only 3 bicistronic transcripts have been characterised to date. Human cDNAs encoding both RPP14 of the RNase P complex and mitochondrial 3-hydroxyacyl thioester dehydratase (HTD2) have been isolated. HTD2 functions in the mitochondrial fatty acid synthesis (FAS) pathway, dehydrating (3R)-hydroxyacyl-CoA (3HA-CoA) to trans-2-enoyl-CoA (t2E-CoA) (Autio et al. 2008).
Inputs: 3HA-CoA
Outputs: H2O + t2E-CoA
Takes place in: mitochondrial matrix
Enzyme or catalyst: HTD2, 3-hydroxyacyl-CoA dehydratase activity (EC 4.2.1.150, 4.2.1.74)
Where:
  3HA-CoA = (R)-3-hydroxyacyl-CoA(4-)
  t2E-CoA = 2,3-trans-enoyl CoA(4-)
Evidence (PubMed): 17898086

Reaction 11: PPT1 hydrolyses palmitoylated proteins
The maintenance/regulation of cellular levels of free fatty acids and fatty acyl-CoAs (the activated form of free fatty acids) is extremely important, as imbalances in lipid metabolism can have serious consequences for human health. Free fatty acids can act as detergents to disrupt membranes so their generation is normally tightly regulated to states where they will be rapidly consumed or sequestered. Acyl-coenzyme A thioesterases (ACOTs) hydrolyse the thioester bond in medium- to long-chain fatty acyl-CoAs (of C12-C18 lengths) (MCFAcylCoA, LCFAcylCoA) to their free fatty acids (MCFA, LCFA) (Cohen 2013, Hunt et al. 2012, Kirkby et al. 2010). Lysosomal thioesterase PPT1 is able to specifically hydrolyse palmitic acid (PALM) from palmitoylated proteins (PALM:protein) (Camp & Hofmann 1993, Camp et al. 1994).
Inputs: PALM:protein + H2O
Outputs: protein + H+ + PALM
Takes place in: lysosomal lumen
Enzyme or catalyst: PPT1, palmitoyl-(protein) hydrolase activity (EC 3.1.2.22)
Where:
  PALM:protein = complex of protein, PALM
Evidence (PubMed): 23700546, 7916016, 22465940, 20470824, 7901201

Reaction 12: 2xHSD17B8:2xCBR4 reduces 3OA-ACP to 3HA-ACP
Estradiol 17-beta-dehydrogenase 8 (HSD17B8) (Ohno et al. 2008) forms a heterotetramer with carbonyl reductase family member 4 (CBR4) (Chen et al. 2009, Zhang et al. 2005). The heterotetramer has NADPH-dependent 3-ketoacyl-acyl carrier protein reductase activity which is suggested to play a role in biosynthesis of fatty acids in mitochondria (Venkatesan et al. 2014).
Inputs: 3OA-ACP + NADPH + H+
Outputs: 3HA-ACP + NADP+
Takes place in: mitochondrial matrix
Enzyme or catalyst: 2xHSD17B8:2xCBR4, 3-oxoacyl-[acyl-carrier-protein] reductase (NADPH) activity (active unit: CBR4) (EC 1.1.1.100)
Where:
  3OA-ACP = O-(S-3-oxoacylpantetheine-4'-phosphoryl)-L-serine(1-) residue
  3HA-ACP = O-[S-(3R)-3-hydroxyacylpantetheine-4'-phosphoryl]serine(1-) residue
  2xHSD17B8:2xCBR4 = complex of 2 HSD17B8, 2 CBR4
Evidence (PubMed): 25203508, 17978863, 15668256, 19571038

Reaction 13: PPT2 hydrolyses PALMCoA to PALM
The maintenance/regulation of cellular levels of free fatty acids and fatty acyl-CoAs (the activated form of free fatty acids) is extremely important, as imbalances in lipid metabolism can have serious consequences for human health. Free fatty acids can act as detergents to disrupt membranes so their generation is normally tightly regulated to states where they will be rapidly consumed or sequestered. Acyl-coenzyme A thioesterases (ACOTs) hydrolyse the thioester bond in medium- to long-chain fatty acyl-CoAs (of C12-C18 lengths) (MCFAcylCoA, LCFAcylCoA) to their free fatty acids (MCFA, LCFA) (Cohen 2013, Hunt et al. 2012, Kirkby et al. 2010). Lysosomal thioesterase PPT2 is able to specifically hydrolyse palmitoyl-CoA (PALM-CoA) to palmitic acid (PALM) (Soyombo & Hofmann 1997).
Inputs: H2O + PALM-CoA
Outputs: H+ + PALM + CoA-SH
Takes place in: lysosomal lumen
Enzyme or catalyst: PPT2, palmitoyl hydrolase activity
Where:
  PALM-CoA = palmitoyl-CoA(4-)
Evidence (PubMed): 23700546, 22465940, 20470824, 9341199

Participating genes (sub-pathways included) (37): ACACA, ACLY, ACSBG1, ACSBG2, ACSF3, ACSL1, ACSL3, ACSL4, ACSL5, ACSL6, CBR4, ELOVL1, ELOVL2, ELOVL3, ELOVL4, ELOVL5, ELOVL6, ELOVL7, FASN, HACD1, HACD2, HACD3, HACD4, HSD17B12, HSD17B3, HSD17B8, HTD2, MORC2, OLAH, PPT1, PPT2, SCD, SCD5, SLC27A2, SLC27A3, TECR, TECRL